MNXR122525: R06319

Reaction: 10beta-hydroxytaxa-4(20),11-dien-5alpha-yl acetate = 10-deacetyl-2-debenzoylbaccatin III
Not balanced or not checked.
Compounds:
- 10beta-hydroxytaxa-4(20),11-dien-5alpha-yl acetate (MNXM1618; chebi:50436), C22H34O3, charge 0, SMILES C=C1[C@@H](OC(C)=O)CC[C@@]2(C)C[C@H](O)C3=C(C)CC[C@@H](C[C@H]12)C3(C)C
- 10-deacetyl-2-debenzoylbaccatin III (MNXM1976; chebi:32897), C22H32O9, charge 0, SMILES CC(=O)O[C@@]12CO[C@@H]1C[C@H](O)[C@@]1(C)C(=O)[C@H](O)C3=C(C)[C@@H](O)C[C@@](O)([C@@H](O)[C@H]21)C3(C)C

The same reaction in each source database:
- MetaCyc RXN-8865: 10beta-hydroxytaxa-4(20),11-dien-5alpha-yl acetate => 10-deacetyl-2-debenzoylbaccatin III
- ModelSEED rxn04192 (R06319): 5alpha-Acetoxytaxa-4(20),11(12)-dien-10beta-ol = 10-Deacetyl-2-debenzoylbaccatin III
- ModelSEED rxn25200 (RXN-8865.c): 5alpha-Acetoxytaxa-4(20),11(12)-dien-10beta-ol = 10-Deacetyl-2-debenzoylbaccatin III
